MNXR133598: phosphoinositide 5-phosphatase

Reaction: Inositol 4,5,6-trisphosphate + H2O = Inositol 4,6-bisphosphate + phosphate
Not balanced or not checked.
Compounds:
- Inositol 4,5,6-trisphosphate (MNXM168002; sabiorkM:23074)
- H2O (WATER; mnx:WATER), H2O, charge 0, SMILES [H]O[H]
- Inositol 4,6-bisphosphate (MNXM168003; sabiorkM:23076)
- phosphate (MNXM9; chebi:43474), HO4P, charge -2, SMILES [H]OP(=O)([O-])[O-]
EC numbers: 3.1.3.36 (phosphoinositide 5-phosphatase)

The same reaction in each source database:
- SABIO-RK 7976: H2O + Inositol 4,5,6-trisphosphate = Phosphate + Inositol 4,6-bisphosphate
